Reaction class: C1c-C1c:N1a+*-*+O1a:C6a+N1b-C6a+N1b
KEGG reaction class RC01419 (atom-type changes at the reaction centre, the different atoms and the matched atoms)

[Substrate-product pairs]
  (S)-Ureidoglycolate / (S)-Ureidoglycine

[Reactions]
  (S)-Ureidoglycine + H2O <=> (S)-Ureidoglycolate + Ammonia (R05554)

[Pathways]
  Purine metabolism (rn00230)
  Metabolic pathways (rn01100)
  Microbial metabolism in diverse environments (rn01120)

[Orthologs]
  (S)-ureidoglycine aminohydrolase [EC:3.5.3.26] (K14977)
